MNXR200643: reaction in the MetaNetX namespace

Reaction: 4 PMF [side 1] + 2 a reduced ferredoxin [iron-sulfur] cluster [side 1] + a menaquinone [side 1] = 4 PMF [side 2] + 2 an oxidized ferredoxin [iron-sulfur] cluster [side 1] + a menaquinol [side 1]
Not balanced or not checked. Transport between compartments.
Compounds:
- PMF (MNXM01; mnx:PMF), H, charge 1, SMILES [H+]
- a reduced ferredoxin [iron-sulfur] cluster (MNXM169; metacycM:Reduced-ferredoxins), Fe2S2*8, charge 1, SMILES [*][*][Fe+2]1([*][*])[S-2][Fe+3]([*][*])([*][*])[S-2]1
- a menaquinone (MNXM732747; metacycM:Menaquinones), C16H15O2*, charge 0, SMILES [*]C/C(C)=C/CC1=C(C)C(=O)C2=CC=CC=C2C1=O
- an oxidized ferredoxin [iron-sulfur] cluster (MNXM178; metacycM:Oxidized-ferredoxins), Fe2S2*8, charge 2, SMILES [*][*][Fe+3]1([*][*])[S-2][Fe+3]([*][*])([*][*])[S-2]1
- a menaquinol (MNXM736185; metacycM:Menaquinols), C16H17O2*, charge 0, SMILES [*]C/C(C)=C/CC1=C(C)C(O)=C2C=CC=CC2=C1O
EC numbers: 7.1.1

The same reaction in each source database:
- MetaCyc RXN2DNV-51: 6 H+ [inside] + 2 a reduced ferredoxin [iron-sulfur] cluster [inside] + a menaquinone [inside] => 4 H+ [outside] + 2 an oxidized ferredoxin [iron-sulfur] cluster [inside] + a menaquinol [inside]
